Ortholog: homeobox protein Nkx-2.3
KEGG ortholog K09343
Symbol: NKX2-3

[Functional classification]
KEGG Orthology (KO) > Brite Hierarchies > Protein families: genetic information processing > Transcription factors
Transcription factors > Eukaryotic type > Helix-turn-helix > Homeo domain ANTP: NKL

[Genes in model organisms]
Homo sapiens (human): NKX2-3
Mus musculus (house mouse): Nkx2-3
Rattus norvegicus (rat): Nkx2-3
Danio rerio (zebrafish): nkx2-3

[References]
Pabst O et al. NKX2.3 is required for MAdCAM-1 expression and homing of lymphocytes in spleen and mucosa-associated lymphoid tissue. EMBO J 19:2015-23 (2000) doi:10.1093/emboj/19.9.2015
